Relations of Homo sapiens CYC1 in Recon X, through Pathway Commons
These relations were computed from reaction records, so a cited paper may support only one of the underlying steps.

CYC1 catalyses a step that follows the step catalysed by ALDH1B1 [PMID 10453733, 11047755]; ALDH2 [PMID 10453733, 11047755]; ALDH3A2 [PMID 10453733, 11047755]; ALDH7A1 [PMID 10453733, 11047755]; ALDH9A1 [PMID 10453733, 11047755]; CYB5D1 [PMID 18831974]; SUOX [PMID 14729666]; VNN1 [PMID 10453733, 11047755]; VNN2 [PMID 10453733, 11047755]; VNN3P [PMID 10453733, 11047755].
CYC1 catalyses a step that precedes the step catalysed by ALDH1B1 [PMID 10453733, 11047755]; ALDH2 [PMID 10453733, 11047755]; ALDH3A2 [PMID 10453733, 11047755]; ALDH7A1 [PMID 10453733, 11047755]; ALDH9A1 [PMID 10453733, 11047755]; CYB5D1 [PMID 18831974]; SUOX [PMID 14729666]; VNN1 [PMID 10453733, 11047755]; VNN2 [PMID 10453733, 11047755]; VNN3P [PMID 10453733, 11047755].
CYC1 controls consumption of ferrocytochrome c; phenylacetaldehyde [PMID 17379813, 18621017]; phenylacetate [PMID 17379813, 18621017].
CYC1 controls production of ferricytochrome c; phenylacetaldehyde [PMID 17379813, 18621017]; phenylacetate [PMID 17379813, 18621017].
CYC1 is in a complex with UQCR10 [PMID 10066163, 14681455, 16937356, 28844695]; UQCR11 [PMID 10066163, 14681455, 16937356, 28844695]; UQCRB [PMID 10066163, 14681455, 16937356, 28844695]; UQCRC1 [PMID 10066163, 14681455, 16937356, 28844695]; UQCRC2 [PMID 10066163, 14681455, 16937356, 28844695]; UQCRFS1; UQCRH [PMID 10066163, 14681455, 16937356, 28844695]; UQCRQ [PMID 10066163, 14681455, 16937356, 28844695].